Microfluidic Generated EGF-Gradients Induce Chemokinesis of Transplantable Retinal Progenitor Cells via the JAK/STAT and PI3Kinase Signaling Pathways
Microfluidic Generated EGF-Gradients Induce Chemokinesis of Transplantable Retinal Progenitor Cells via the JAK/STAT and PI3Kinase Signaling Pathways. Uchenna J. Unachukwu, et al. PLoS One. 2013;8(12):e83906. PMC3871684, F1

Predicted network of direct molecular interactions influencing RPC migration in the mammalian retina. The network was generated using Ingenuity Pathway Analysis (IPA) bioinformatics tool. Molecular components of the EGF signaling pathway are localized to extracellular space, plasma membrane, cytoplasm and nucleus. Arrows indicate direct interactions between upstream and downstream pathway molecules. Molecule shapes outlined or filled in red denote significant association with chemotaxis as determined by a right-tailed Fischer test. Molecules displayed on the left represent key chemical groups predicted to participate indirectly in the network.

Candidate Homo sapiens genes, from OCR of the figure and alias matching: EGF, EGFR, SHC1, PLCG1, PRKCA, SRC, RASA1, RAF1, MAP3K1, MAP2K1, MAP2K4, MAP2K7, JAK1, RPS6KB1, CR2, JUN, STAT3, SRF, FOS, MTOR
